2,2',3,4,4',5',6-heptabromodiphenyl ether
Monopylephorus, Comparative Toxicogenomics Database, MeSH C483839

Effects on cell and tissue processes:
- 2,2',3,4,4',5',6-heptabromodiphenyl ether affects regulation of metabolic process (PMID 22818847)
